Pathway figure: TLR3 Activation by Zika Virus Stimulates Inflammatory Cytokine Production Which Dampens the Antiviral Response Induced by RIG-I-Like Receptors
Paper: TLR3 Activation by Zika Virus Stimulates Inflammatory Cytokine Production Which Dampens the Antiviral Response Induced by RIG-I-Like Receptors. Agnieszka Plociennikowska, et al. J Virol. 2021 May;95(10):e01050-20. PMC8139665, F9
Text mining of the figure suggests these Homo sapiens genes: IRF3, TLR3, STAT1, STAT3, SOCS3
Text mining of the figure suggests these Mus musculus genes: Irf3, Tlr3, Stat1, Stat3, Socs3

Caption: Model for how ZIKV-mediated activation of TLR3 might suppress the IFN response. (A) In the infected cell, ZIKV RNA is sensed by RIG-I-like receptors and TLR3. The RIG-I/MDA5 signaling pathway leads to the production of interferons (IFNs) and, via NF-κB, inflammatory cytokines, notably IL-10 and IL-6. (B) IFNs activate Jak/STAT1 signaling, which turns on the expression of IFN-stimulated genes (ISGs), while IL-6 and IL-10 trigger a signaling cascade resulting in phosphorylation of STAT3 and transcription of STAT3-regulated genes, including SOCS3. (C) SOCS3 inhibits phosphorylation of STAT1 (as suggested in reference ), thus causing a downregulation of the ISG response. For reasons of simplicity, in this model we only show factors of relevance to this study. The flavivirus virion image was obtained from Protein Data Bank in Europe (PDBE), and the figure was created using modified Smart Servier Medical Art images, which are licensed under a Creative Commons Attribution 3.0 Unported License.
